Regulator: MBD2/NuRD complex
Type: complex
Organism: Homo sapiens
Identifier: SIGNOR-C337
Members: MTA2, RBBP4, CHD3, MTA1, HDAC1, CHD4, RBBP7, GATAD2A, GATAD2B, HDAC2, MTA3, MBD2

Targets:
1. MBD2/NuRD complex (complex) up-regulates Chromatine_condensation (phenotype) (indirect). PMID 27098840
2. MBD2/NuRD complex (complex) represses the expression of NOTCH2 by transcriptional regulation. PMID 31659254